MNXR165963: arsenate reductase (azurin)

Reaction: 2 oxidized [azurin] + arsenite + H2O = 2 reduced [azurin] + arsenate
Not balanced or not checked.
Compounds:
- oxidized [azurin] (MNXM1090233; rheaG:11034)
- arsenite (MNXM739272; chebi:29242), H2AsO3, charge -1, SMILES [H]O[As]([O-])O[H]
- H2O (WATER; mnx:WATER), H2O, charge 0, SMILES [H]O[H]
- reduced [azurin] (MNXM1090234; rheaG:11035)
- arsenate (MNXM1137656; chebi:48597), HAsO4, charge -2, SMILES [H]O[As](=O)([O-])[O-]
EC numbers: 1.20.9.1 (arsenate reductase (azurin))

The same reaction in each source database:
- Rhea 18701: 2 oxidized [azurin] + arsenite + H2O = 2 reduced [azurin] + arsenate + 3 H(+)
